# sdaCB

Organism: Escherichia coli K-12 MG1655
Source: RegulonDB 14.5
Location: 2928229-2930943, forward strand
Promoter sequences: the transcription start is the capital letter

Genes in order:
1. sdaC (b2796): L-serine:H+ symporter
2. sdaB (b2797): L-serine deaminase II

Transcription units:
- sdaC, sdaB. Weak evidence, PMID 8026499.
